Candidate Homo sapiens genes, from OCR of the figure and alias matching: PYCR1

Caption: Proposed model of proline-associated pentose phosphate pathway (PAPPP) regulation for biosynthesis of stress-inducible phenolic metabolites in food plants with antimicrobial function. TCA: tricarboxylic acid cycle; NADH: nicotinamide adenine dinucleotide hydrogen; P-5-C: pyrroline-5-carboxylate; IAA: indole acetic acid; AA: amino acids; NADP+: nicotinamide adenine dinucleotide phosphate; NADPH: nicotinamide adenine dinucleotide phosphate hydrogen; Glucose-6-P: glucose 6 phosphate; Ribose-5-P: ribose-5-phosphate.
Paper: Elicitation of Stress-Induced Phenolic Metabolites for Antimicrobial Applications against Foodborne Human Bacterial Pathogens. Ashish Christopher, et al. Antibiotics (Basel). 2021 Feb;10(2):109. PMC7910900, F1
Pathway figure: Proposed model of proline-associated pentose phosphate pathway (PAPPP) regulation for biosynthesis of stress-inducible phenolic metabolites in food plants with antimicrobial function
